(2E,6E,10E)-geranylgeranyl diphosphate + H2O = (+)-penichrysol + diphosphate
Rhea reaction RHEA:78403

Left side:
- (2E,6E,10E)-geranylgeranyl diphosphate [2-trans,6-trans,10-trans-geranylgeranyl diphosphate(3−)]: CHEBI:58756; formula C20H33O7P2, charge -3; SMILES CC(C)=CCC/C(C)=C/CC/C(C)=C/CC/C(C)=C/COP(=O)([O-])OP(=O)([O-])[O-]
- H2O [water]: CHEBI:15377; formula H2O, charge 0; SMILES O
Right side:
- (+)-penichrysol [penichrysol]: CHEBI:177897; formula C20H34O, charge 0; SMILES C[C@H]1CC[C@@H](O)[C@]2(C)CC[C@H]3[C@@H]4C(C)(C)CC[C@]4(C)C[C@]132
- diphosphate [diphosphate(3−)]: CHEBI:33019; formula HO7P2, charge -3; SMILES O=P([O-])([O-])OP(=O)([O-])O
Reaction SMILES (left to right): CC(C)=CCC/C(C)=C/CC/C(C)=C/CC/C(C)=C/COP(=O)([O-])OP(=O)([O-])[O-].[H]O[H]>>[H][C@]12[C@@H]3CC[C@@]4(C)[C@H](O)CC[C@H](C)[C@@]34C[C@@]1(C)CCC2(C)C.O=P([O-])([O-])OP(=O)([O-])O
Status: approved, chemically balanced.

Enzymes curated in Swiss-Prot (1 proteins, 1 organisms):
- Penicillium chrysogenum (Penicillium notatum): PcCS, Cyclopiane-type diterpene synthase (A0A348DU52; physiological direction left-to-right; experimental; PMID:30179018)

Literature: PMID:30179018
